Pathway figure: TLR4 initiated and cAMP mediated abrogation of bacterial invasion of the bladder
Paper: TLR4 initiated and cAMP mediated abrogation of bacterial invasion of the bladder. Jeongmin Song, et al. Cell Host Microbe. ;1(4):287-298. PMC1950120, F7
Possible Homo sapiens genes, matched automatically to the figure's text: PRKAR1A, PRKACG, ATF2, PRKACB, CREB3L2, ATF1, CREB1, ADCY3, CREB5, CREB3L4, PRKACA, NFKB1, PRKAR2A, CREM, CREB3, PRKAR1B, CREB3L1, TLR4, PRKAR2B, CREB3L3, RAC1

Caption: Highlighted in the figure is the TLR4 initiated and AC-3, cAMP, and PKA dependent signaling pathway that dissects with and abrogates the lipid raft mediated endocytic pathway.
